SynGO synapse annotation of Casr
Organism: Rattus norvegicus
Type: Gene Ontology causal activity model
Rationale: Figure 2: Extracellular calcium sensing receptor (CaSR), a G-protein-coupled receptor, was detected in synaptosomal fractions prepared from Rat neocortex by western blot and strong colocalization with synaptophysin (SYP) in immunostainings. Based on the known transmembrane topology of this protein, "integral component of ... membrane" term was selected.. Experimental description: M&M: "Male or female Sprague-Dawley rats or 129S6/SvEv mice (six to eight weeks old)" antibody: "To confirm CaSR was present in nerve terminals we used a polyclonal antibody raised against CaSR (4641; Figure 2C) and co-stained synaptosomes with an antibody to synaptophysin (Figure 2B). Both antibodies gave similar punctate patterns of staining that co-localized (Figure 2D) indicating that CaSR is indeed present in neocortical nerve terminals. The polyclonal antibody 4641 also identified the 140 and 160 kDa bands in Western blots consistent with a specific action (data not shown)."
Gene products: Casr

Annotated activities:
1. activity of Casr [cell fractionation, confocal microscopy, immunodetection assay, qualitative western immunoblotting: PMID 20052292]
   occurs in: presynaptic membrane (part of neocortex) [PMID 20052292]